Relations of Homo sapiens HSPA8P5 in Comparative Toxicogenomics Database, through Pathway Commons

HSPA8P5 is affected by bis(2-chloroethyl) sulfide [PMID 25102026]; chloropicrin [PMID 26352163]; sodium arsenite [PMID 34032870].